Pathway figure: Representation of the stress response induced by misreading tRNAs
Paper: PMC6152441
